Cld1p (UniProt N1P9W4) (part 1 of 13)

Organism: Saccharomyces cerevisiae S288C

Reactions
CL(16:0/16:0/16:0/16:0) => 1-MLCL(0:0/16:0/16:0/16:0)
CL(16:0/16:0/16:0/16:0) => 1-MLCL(0:0/14:0/14:0/16:0)
CL(15:1(9Z)/15:1(9Z)/18:1(11Z)/24:1(11Z)) => 1-MLCL(0:0/16:0/16:0/16:0)
CL(15:1(9Z)/15:1(9Z)/18:1(11Z)/24:1(9Z)) => 1-MLCL(0:0/16:0/16:0/16:0)
CL(15:1(9Z)/15:1(9Z)/18:1(9Z)/20:0) => 1-MLCL(0:0/16:0/16:0/16:0)
CL(15:1(9Z)/15:1(9Z)/18:1(9Z)/20:1(13Z)) => 1-MLCL(0:0/16:0/16:0/16:0)
CL(15:1(9Z)/15:1(9Z)/18:1(9Z)/22:0) => 1-MLCL(0:0/16:0/16:0/16:0)
CL(15:1(9Z)/15:1(9Z)/18:1(9Z)/22:1(9Z)) => 1-MLCL(0:0/16:0/16:0/16:0)
CL(15:1(9Z)/15:1(9Z)/18:1(9Z)/24:0) => 1-MLCL(0:0/16:0/16:0/16:0)
CL(15:1(9Z)/15:1(9Z)/18:1(9Z)/24:1(11Z)) => 1-MLCL(0:0/16:0/16:0/16:0)
CL(15:1(9Z)/15:1(9Z)/18:1(9Z)/24:1(9Z)) => 1-MLCL(0:0/16:0/16:0/16:0)
CL(15:1(9Z)/15:1(9Z)/20:0/20:1(11Z)) => 1-MLCL(0:0/16:0/16:0/16:0)
CL(15:1(9Z)/15:1(9Z)/20:0/20:1(13Z)) => 1-MLCL(0:0/16:0/16:0/16:0)
CL(15:1(9Z)/15:1(9Z)/20:0/22:1(11Z)) => 1-MLCL(0:0/16:0/16:0/16:0)
CL(15:1(9Z)/15:1(9Z)/20:0/22:1(9Z)) => 1-MLCL(0:0/16:0/16:0/16:0)
CL(15:1(9Z)/15:1(9Z)/20:1(11Z)/22:0) => 1-MLCL(0:0/16:0/16:0/16:0)
CL(15:1(9Z)/15:1(9Z)/20:1(11Z)/22:1(11Z)) => 1-MLCL(0:0/16:0/16:0/16:0)
CL(15:1(9Z)/15:1(9Z)/20:1(13Z)/22:0) => 1-MLCL(0:0/16:0/16:0/16:0)
CL(15:1(9Z)/15:1(9Z)/20:1(13Z)/22:1(11Z)) => 1-MLCL(0:0/16:0/16:0/16:0)
CL(15:1(9Z)/15:1(9Z)/20:1(13Z)/22:1(9Z)) => 1-MLCL(0:0/16:0/16:0/16:0)
CL(15:1(9Z)/16:0/15:1(11Z)/16:0) => 1-MLCL(0:0/16:0/16:0/16:0)
CL(15:1(9Z)/16:0/15:1(9Z)/16:0) => 1-MLCL(0:0/16:0/16:0/16:0)
CL(15:1(9Z)/16:0/16:0/23:1(11Z)) => 1-MLCL(0:0/16:0/16:0/16:0)
CL(15:1(9Z)/16:0/16:0/23:1(9Z)) => 1-MLCL(0:0/16:0/16:0/16:0)
CL(15:1(9Z)/16:0/16:0/25:0) => 1-MLCL(0:0/16:0/16:0/25:0)
CL(15:1(9Z)/16:0/16:0/25:1(11Z)) => 1-MLCL(0:0/16:0/16:0/16:0)
CL(15:1(9Z)/16:0/16:0/25:1(9Z)) => 1-MLCL(0:0/16:0/16:0/16:0)
CL(15:1(9Z)/16:0/16:1(11Z)/23:1(11Z)) => 1-MLCL(0:0/16:0/16:0/16:0)
CL(15:1(9Z)/16:0/16:1(11Z)/23:1(9Z)) => 1-MLCL(0:0/16:0/16:0/16:0)
CL(15:1(9Z)/16:0/16:1(11Z)/25:0) => 1-MLCL(0:0/16:0/16:0/16:0)
CL(15:1(9Z)/16:0/16:1(11Z)/25:1(11Z)) => 1-MLCL(0:0/16:0/16:0/16:0)
CL(15:1(9Z)/16:1(11Z)/15:1(11Z)/16:1(11Z)) => 1-MLCL(0:0/16:0/16:0/16:0)
CL(15:1(9Z)/16:1(11Z)/16:1(11Z)/25:0) => 1-MLCL(0:0/16:0/16:0/16:0)
CL(15:1(9Z)/16:1(11Z)/16:1(11Z)/25:1(11Z)) => 1-MLCL(0:0/16:0/16:0/16:0)
CL(15:1(9Z)/16:1(11Z)/16:1(9Z)/23:1(9Z)) => 1-MLCL(0:0/16:0/16:0/16:0)
CL(15:1(9Z)/16:1(11Z)/16:1(9Z)/25:0) => 1-MLCL(0:0/16:0/16:0/16:0)
CL(15:1(9Z)/16:1(11Z)/16:1(9Z)/25:1(9Z)) => 1-MLCL(0:0/16:0/16:0/16:0)
CL(15:1(9Z)/16:1(11Z)/18:1(9Z)/23:1(11Z)) => 1-MLCL(0:0/16:0/16:0/16:0)
CL(15:1(9Z)/16:1(11Z)/18:1(9Z)/23:1(9Z)) => 1-MLCL(0:0/16:0/16:0/16:0)
CL(15:1(9Z)/16:1(9Z)/15:1(11Z)/16:1(11Z)) => 1-MLCL(0:0/16:0/16:0/16:0)
CL(15:1(9Z)/16:1(9Z)/15:1(11Z)/16:1(9Z)) => 1-MLCL(0:0/16:0/16:0/16:0)
CL(15:1(9Z)/16:1(9Z)/15:1(9Z)/16:1(9Z)) => 1-MLCL(0:0/16:0/16:0/16:0)
CL(15:1(9Z)/16:1(9Z)/16:1(11Z)/23:1(11Z)) => 1-MLCL(0:0/16:0/16:0/16:0)
CL(15:1(9Z)/16:1(9Z)/16:1(11Z)/23:1(9Z)) => 1-MLCL(0:0/16:0/16:0/16:0)
CL(15:1(9Z)/16:1(9Z)/16:1(11Z)/25:0) => 1-MLCL(0:0/16:0/16:0/16:0)
CL(15:1(9Z)/16:1(9Z)/16:1(11Z)/25:1(11Z)) => 1-MLCL(0:0/16:0/16:0/16:0)
CL(15:1(9Z)/16:1(9Z)/16:1(11Z)/25:1(9Z)) => 1-MLCL(0:0/16:0/16:0/16:0)
CL(15:1(9Z)/16:1(9Z)/16:1(9Z)/23:1(11Z)) => 1-MLCL(0:0/16:0/16:0/16:0)
CL(15:1(9Z)/16:1(9Z)/16:1(9Z)/23:1(9Z)) => 1-MLCL(0:0/16:0/16:0/16:0)
CL(15:1(9Z)/16:1(9Z)/16:1(9Z)/25:0) => 1-MLCL(0:0/16:0/16:0/16:0)
CL(15:1(9Z)/16:1(9Z)/16:1(9Z)/25:1(9Z)) => 1-MLCL(0:0/16:0/16:0/16:0)
CL(15:1(9Z)/16:1(9Z)/18:0/23:1(11Z)) => 1-MLCL(0:0/16:0/16:0/16:0)
CL(15:1(9Z)/16:1(9Z)/18:0/23:1(9Z)) => 1-MLCL(0:0/16:0/16:0/16:0)
CL(15:1(9Z)/16:1(9Z)/18:1(11Z)/23:1(11Z)) => 1-MLCL(0:0/16:0/16:0/16:0)
CL(15:1(9Z)/16:1(9Z)/18:1(11Z)/23:1(9Z)) => 1-MLCL(0:0/16:0/16:0/16:0)
CL(15:1(9Z)/16:1(9Z)/18:1(9Z)/23:1(9Z)) => 1-MLCL(0:0/16:0/16:0/16:0)
CL(15:1(9Z)/18:0/15:1(11Z)/18:0) => 1-MLCL(0:0/16:0/16:0/16:0)
CL(15:1(9Z)/18:0/15:1(9Z)/18:0) => 1-MLCL(0:0/16:0/16:0/16:0)
CL(15:1(9Z)/18:1(11Z)/15:1(11Z)/18:1(11Z)) => 1-MLCL(0:0/16:0/16:0/16:0)
CL(15:1(9Z)/18:1(11Z)/15:1(11Z)/18:1(9Z)) => 1-MLCL(0:0/16:0/16:0/16:0)
CL(15:1(9Z)/18:1(11Z)/15:1(9Z)/18:1(9Z)) => 1-MLCL(0:0/16:0/16:0/16:0)
CL(15:1(9Z)/18:1(9Z)/15:1(11Z)/18:1(9Z)) => 1-MLCL(0:0/16:0/16:0/16:0)
CL(15:1(9Z)/18:1(9Z)/15:1(9Z)/18:1(9Z)) => 1-MLCL(0:0/16:0/16:0/16:0)
CL(15:1(9Z)/20:0/15:1(11Z)/20:0) => 1-MLCL(0:0/16:0/16:0/16:0)
CL(15:1(9Z)/20:0/15:1(9Z)/20:0) => 1-MLCL(0:0/16:0/16:0/16:0)
CL(15:1(9Z)/20:1(11Z)/15:1(11Z)/20:1(11Z)) => 1-MLCL(0:0/16:0/16:0/16:0)
CL(15:1(9Z)/20:1(11Z)/15:1(11Z)/20:1(13Z)) => 1-MLCL(0:0/16:0/16:0/16:0)
CL(15:1(9Z)/20:1(11Z)/15:1(9Z)/20:1(11Z)) => 1-MLCL(0:0/16:0/16:0/16:0)
CL(15:1(9Z)/20:1(11Z)/15:1(9Z)/20:1(13Z)) => 1-MLCL(0:0/16:0/16:0/16:0)
CL(15:1(9Z)/20:1(13Z)/15:1(11Z)/20:1(11Z)) => 1-MLCL(0:0/16:0/16:0/16:0)
CL(15:1(9Z)/20:1(13Z)/15:1(11Z)/20:1(13Z)) => 1-MLCL(0:0/16:0/16:0/16:0)
CL(15:1(9Z)/20:1(13Z)/15:1(9Z)/20:1(11Z)) => 1-MLCL(0:0/16:0/16:0/16:0)
CL(15:1(9Z)/20:1(13Z)/15:1(9Z)/20:1(13Z)) => 1-MLCL(0:0/16:0/16:0/16:0)
CL(16:0/16:0/16:0/16:1(11Z)) => 1-MLCL(0:0/16:0/16:0/16:0)
CL(16:0/16:0/16:0/16:1(9Z)) => 1-MLCL(0:0/16:0/16:0/16:0)
CL(16:0/16:0/16:0/18:0) => 1-MLCL(0:0/16:0/16:0/18:0)
CL(16:0/16:0/16:0/18:1(11Z)) => 1-MLCL(0:0/16:0/16:0/16:0)
CL(16:0/16:0/16:0/18:1(9Z)) => 1-MLCL(0:0/16:0/16:0/16:0)
CL(16:0/16:0/16:0/20:0) => 1-MLCL(0:0/16:0/16:0/20:0)
CL(16:0/16:0/16:0/20:1(11Z)) => 1-MLCL(0:0/16:0/16:0/16:0)
CL(16:0/16:0/16:0/20:1(13Z)) => 1-MLCL(0:0/16:0/16:0/16:0)
CL(16:0/16:0/16:0/22:0) => 1-MLCL(0:0/16:0/16:0/22:0)
CL(16:0/16:0/16:0/22:1(11Z)) => 1-MLCL(0:0/16:0/16:0/16:0)
CL(16:0/16:0/16:0/22:1(9Z)) => 1-MLCL(0:0/16:0/16:0/16:0)
CL(16:0/16:0/16:0/24:0) => 1-MLCL(0:0/16:0/16:0/24:0)
CL(16:0/16:0/16:0/24:1(11Z)) => 1-MLCL(0:0/16:0/16:0/16:0)
CL(16:0/16:0/16:0/24:1(9Z)) => 1-MLCL(0:0/16:0/16:0/16:0)
CL(16:0/16:0/16:1(11Z)/18:0) => 1-MLCL(0:0/16:0/16:0/16:0)
CL(16:0/16:0/16:1(11Z)/18:1(11Z)) => 1-MLCL(0:0/16:0/16:0/16:0)
CL(16:0/16:0/16:1(11Z)/18:1(9Z)) => 1-MLCL(0:0/16:0/16:0/16:0)
CL(16:0/16:0/16:1(11Z)/20:0) => 1-MLCL(0:0/16:0/16:0/16:0)
CL(16:0/16:0/16:1(11Z)/20:1(11Z)) => 1-MLCL(0:0/16:0/16:0/16:0)
CL(16:0/16:0/16:1(11Z)/20:1(13Z)) => 1-MLCL(0:0/16:0/16:0/16:0)
CL(16:0/16:0/16:1(11Z)/22:0) => 1-MLCL(0:0/16:0/16:0/16:0)
CL(16:0/16:0/16:1(11Z)/22:1(11Z)) => 1-MLCL(0:0/16:0/16:0/16:0)
CL(16:0/16:0/16:1(11Z)/22:1(9Z)) => 1-MLCL(0:0/16:0/16:0/16:0)
CL(16:0/16:0/16:1(11Z)/24:0) => 1-MLCL(0:0/16:0/16:0/16:0)
CL(16:0/16:0/16:1(11Z)/24:1(11Z)) => 1-MLCL(0:0/16:0/16:0/16:0)
CL(16:0/16:0/16:1(11Z)/24:1(9Z)) => 1-MLCL(0:0/16:0/16:0/16:0)
CL(16:0/16:0/16:1(9Z)/18:0) => 1-MLCL(0:0/16:0/16:0/16:0)
CL(16:0/16:0/16:1(9Z)/18:1(11Z)) => 1-MLCL(0:0/16:0/16:0/16:0)
CL(16:0/16:0/16:1(9Z)/18:1(9Z)) => 1-MLCL(0:0/16:0/16:0/16:0)
CL(16:0/16:0/16:1(9Z)/20:0) => 1-MLCL(0:0/16:0/16:0/16:0)
CL(16:0/16:0/16:1(9Z)/20:1(11Z)) => 1-MLCL(0:0/16:0/16:0/16:0)
CL(16:0/16:0/16:1(9Z)/20:1(13Z)) => 1-MLCL(0:0/16:0/16:0/16:0)
CL(16:0/16:0/16:1(9Z)/22:0) => 1-MLCL(0:0/16:0/16:0/16:0)
CL(16:0/16:0/16:1(9Z)/22:1(11Z)) => 1-MLCL(0:0/16:0/16:0/16:0)
CL(16:0/16:0/16:1(9Z)/22:1(9Z)) => 1-MLCL(0:0/16:0/16:0/16:0)
CL(16:0/16:0/16:1(9Z)/24:0) => 1-MLCL(0:0/16:0/16:0/16:0)
CL(16:0/16:0/16:1(9Z)/24:1(11Z)) => 1-MLCL(0:0/16:0/16:0/16:0)
CL(16:0/16:0/16:1(9Z)/24:1(9Z)) => 1-MLCL(0:0/16:0/16:0/16:0)
CL(16:0/16:0/18:0/18:1(11Z)) => 1-MLCL(0:0/16:0/16:0/18:0)
CL(16:0/16:0/18:0/18:1(9Z)) => 1-MLCL(0:0/16:0/16:0/18:0)
CL(16:0/16:0/18:0/20:0) => 1-MLCL(0:0/16:0/18:0/20:0)
CL(16:0/16:0/18:0/20:1(11Z)) => 1-MLCL(0:0/16:0/16:0/18:0)
CL(16:0/16:0/18:0/20:1(13Z)) => 1-MLCL(0:0/16:0/16:0/18:0)
CL(16:0/16:0/18:0/22:0) => 1-MLCL(0:0/16:0/18:0/22:0)
CL(16:0/16:0/18:0/22:1(11Z)) => 1-MLCL(0:0/16:0/16:0/18:0)
CL(16:0/16:0/18:0/22:1(9Z)) => 1-MLCL(0:0/16:0/16:0/18:0)
CL(16:0/16:0/18:1(11Z)/20:0) => 1-MLCL(0:0/16:0/16:0/16:0)
CL(16:0/16:0/18:1(11Z)/20:1(11Z)) => 1-MLCL(0:0/16:0/16:0/16:0)
CL(16:0/16:0/18:1(11Z)/20:1(13Z)) => 1-MLCL(0:0/16:0/16:0/16:0)
CL(16:0/16:0/18:1(11Z)/22:0) => 1-MLCL(0:0/16:0/16:0/16:0)
CL(16:0/16:0/18:1(11Z)/22:1(11Z)) => 1-MLCL(0:0/16:0/16:0/16:0)
CL(16:0/16:0/18:1(11Z)/22:1(9Z)) => 1-MLCL(0:0/16:0/16:0/16:0)
CL(16:0/16:0/18:1(9Z)/20:0) => 1-MLCL(0:0/16:0/16:0/16:0)
CL(16:0/16:0/18:1(9Z)/20:1(11Z)) => 1-MLCL(0:0/16:0/16:0/16:0)
CL(16:0/16:0/18:1(9Z)/20:1(13Z)) => 1-MLCL(0:0/16:0/16:0/16:0)
CL(16:0/16:0/18:1(9Z)/22:0) => 1-MLCL(0:0/16:0/16:0/16:0)
CL(16:0/16:0/18:1(9Z)/22:1(11Z)) => 1-MLCL(0:0/16:0/16:0/16:0)
CL(16:0/16:0/18:1(9Z)/22:1(9Z)) => 1-MLCL(0:0/16:0/16:0/16:0)
CL(16:0/16:0/20:0/20:1(11Z)) => 1-MLCL(0:0/16:0/16:0/20:0)
CL(16:0/16:0/20:0/20:1(13Z)) => 1-MLCL(0:0/16:0/16:0/20:0)
CL(16:0/16:1(11Z)/16:0/16:1(11Z)) => 1-MLCL(0:0/16:0/16:0/16:0)
CL(16:0/16:1(11Z)/16:0/16:1(9Z)) => 1-MLCL(0:0/16:0/16:0/16:0)
CL(16:0/16:1(11Z)/16:1(11Z)/16:1(11Z)) => 1-MLCL(0:0/16:0/16:0/16:0)
CL(16:0/16:1(11Z)/16:1(11Z)/16:1(9Z)) => 1-MLCL(0:0/16:0/16:0/16:0)
CL(16:0/16:1(11Z)/16:1(11Z)/18:0) => 1-MLCL(0:0/16:0/16:0/16:0)
CL(16:0/16:1(11Z)/16:1(11Z)/18:1(11Z)) => 1-MLCL(0:0/16:0/16:0/16:0)
CL(16:0/16:1(11Z)/16:1(11Z)/18:1(9Z)) => 1-MLCL(0:0/16:0/16:0/16:0)
CL(16:0/16:1(11Z)/16:1(11Z)/20:0) => 1-MLCL(0:0/16:0/16:0/16:0)
CL(16:0/16:1(11Z)/16:1(11Z)/20:1(11Z)) => 1-MLCL(0:0/16:0/16:0/16:0)
CL(16:0/16:1(11Z)/16:1(11Z)/20:1(13Z)) => 1-MLCL(0:0/16:0/16:0/16:0)
CL(16:0/16:1(11Z)/16:1(11Z)/22:0) => 1-MLCL(0:0/16:0/16:0/16:0)
CL(16:0/16:1(11Z)/16:1(11Z)/22:1(11Z)) => 1-MLCL(0:0/16:0/16:0/16:0)
CL(16:0/16:1(11Z)/16:1(11Z)/22:1(9Z)) => 1-MLCL(0:0/16:0/16:0/16:0)
CL(16:0/16:1(11Z)/16:1(11Z)/24:0) => 1-MLCL(0:0/16:0/16:0/16:0)
CL(16:0/16:1(11Z)/16:1(11Z)/24:1(11Z)) => 1-MLCL(0:0/16:0/16:0/16:0)
CL(16:0/16:1(11Z)/16:1(11Z)/24:1(9Z)) => 1-MLCL(0:0/16:0/16:0/16:0)
CL(16:0/16:1(11Z)/16:1(9Z)/16:1(11Z)) => 1-MLCL(0:0/16:0/16:0/16:0)
CL(16:0/16:1(11Z)/16:1(9Z)/16:1(9Z)) => 1-MLCL(0:0/16:0/16:0/16:0)
CL(16:0/16:1(11Z)/16:1(9Z)/18:0) => 1-MLCL(0:0/16:0/16:0/16:0)
CL(16:0/16:1(11Z)/16:1(9Z)/18:1(11Z)) => 1-MLCL(0:0/16:0/16:0/16:0)
CL(16:0/16:1(11Z)/16:1(9Z)/18:1(9Z)) => 1-MLCL(0:0/16:0/16:0/16:0)
CL(16:0/16:1(11Z)/16:1(9Z)/20:0) => 1-MLCL(0:0/16:0/16:0/16:0)
CL(16:0/16:1(11Z)/16:1(9Z)/20:1(11Z)) => 1-MLCL(0:0/16:0/16:0/16:0)
CL(16:0/16:1(11Z)/16:1(9Z)/20:1(13Z)) => 1-MLCL(0:0/16:0/16:0/16:0)
CL(16:0/16:1(11Z)/16:1(9Z)/22:0) => 1-MLCL(0:0/16:0/16:0/16:0)
CL(16:0/16:1(11Z)/16:1(9Z)/22:1(11Z)) => 1-MLCL(0:0/16:0/16:0/16:0)
CL(16:0/16:1(11Z)/16:1(9Z)/22:1(9Z)) => 1-MLCL(0:0/16:0/16:0/16:0)
CL(16:0/16:1(11Z)/16:1(9Z)/24:0) => 1-MLCL(0:0/16:0/16:0/16:0)
CL(16:0/16:1(11Z)/16:1(9Z)/24:1(11Z)) => 1-MLCL(0:0/16:0/16:0/16:0)
CL(16:0/16:1(11Z)/16:1(9Z)/24:1(9Z)) => 1-MLCL(0:0/16:0/16:0/16:0)
CL(16:0/16:1(11Z)/18:0/18:0) => 1-MLCL(0:0/16:0/16:0/16:0)
CL(16:0/16:1(11Z)/18:0/18:1(11Z)) => 1-MLCL(0:0/16:0/16:0/16:0)
CL(16:0/16:1(11Z)/18:0/18:1(9Z)) => 1-MLCL(0:0/16:0/16:0/16:0)
CL(16:0/16:1(11Z)/18:0/20:0) => 1-MLCL(0:0/16:0/16:0/16:0)
CL(16:0/16:1(11Z)/18:0/20:1(11Z)) => 1-MLCL(0:0/16:0/16:0/16:0)
CL(16:0/16:1(11Z)/18:0/20:1(13Z)) => 1-MLCL(0:0/16:0/16:0/16:0)
CL(16:0/16:1(11Z)/18:0/22:0) => 1-MLCL(0:0/16:0/16:0/16:0)
CL(16:0/16:1(11Z)/18:0/22:1(11Z)) => 1-MLCL(0:0/16:0/16:0/16:0)
CL(16:0/16:1(11Z)/18:0/22:1(9Z)) => 1-MLCL(0:0/16:0/16:0/16:0)
CL(16:0/16:1(11Z)/18:1(11Z)/18:1(11Z)) => 1-MLCL(0:0/16:0/16:0/16:0)
CL(16:0/16:1(11Z)/18:1(11Z)/18:1(9Z)) => 1-MLCL(0:0/16:0/16:0/16:0)
CL(16:0/16:1(11Z)/18:1(11Z)/20:0) => 1-MLCL(0:0/16:0/16:0/16:0)
CL(16:0/16:1(11Z)/18:1(11Z)/20:1(11Z)) => 1-MLCL(0:0/16:0/16:0/16:0)
CL(16:0/16:1(11Z)/18:1(11Z)/20:1(13Z)) => 1-MLCL(0:0/16:0/16:0/16:0)
CL(16:0/16:1(11Z)/18:1(11Z)/22:0) => 1-MLCL(0:0/16:0/16:0/16:0)
CL(16:0/16:1(11Z)/18:1(11Z)/22:1(11Z)) => 1-MLCL(0:0/16:0/16:0/16:0)
CL(16:0/16:1(11Z)/18:1(11Z)/22:1(9Z)) => 1-MLCL(0:0/16:0/16:0/16:0)
CL(16:0/16:1(11Z)/18:1(9Z)/18:1(11Z)) => 1-MLCL(0:0/16:0/16:0/16:0)
CL(16:0/16:1(11Z)/18:1(9Z)/18:1(9Z)) => 1-MLCL(0:0/16:0/16:0/16:0)
CL(16:0/16:1(11Z)/18:1(9Z)/20:0) => 1-MLCL(0:0/16:0/16:0/16:0)
CL(16:0/16:1(11Z)/18:1(9Z)/20:1(11Z)) => 1-MLCL(0:0/16:0/16:0/16:0)
CL(16:0/16:1(11Z)/18:1(9Z)/20:1(13Z)) => 1-MLCL(0:0/16:0/16:0/16:0)
CL(16:0/16:1(11Z)/18:1(9Z)/22:0) => 1-MLCL(0:0/16:0/16:0/16:0)
CL(16:0/16:1(11Z)/18:1(9Z)/22:1(11Z)) => 1-MLCL(0:0/16:0/16:0/16:0)
CL(16:0/16:1(11Z)/18:1(9Z)/22:1(9Z)) => 1-MLCL(0:0/16:0/16:0/16:0)
CL(16:0/16:1(11Z)/20:0/20:0) => 1-MLCL(0:0/16:0/16:0/16:0)
CL(16:0/16:1(11Z)/20:0/20:1(11Z)) => 1-MLCL(0:0/16:0/16:0/16:0)
CL(16:0/16:1(11Z)/20:0/20:1(13Z)) => 1-MLCL(0:0/16:0/16:0/16:0)
CL(16:0/16:1(11Z)/20:1(11Z)/20:1(11Z)) => 1-MLCL(0:0/16:0/16:0/16:0)
CL(16:0/16:1(11Z)/20:1(11Z)/20:1(13Z)) => 1-MLCL(0:0/16:0/16:0/16:0)
CL(16:0/16:1(11Z)/20:1(13Z)/20:1(11Z)) => 1-MLCL(0:0/16:0/16:0/16:0)
CL(16:0/16:1(11Z)/20:1(13Z)/20:1(13Z)) => 1-MLCL(0:0/16:0/16:0/16:0)
CL(16:0/16:1(9Z)/16:0/16:1(11Z)) => 1-MLCL(0:0/16:0/16:0/16:0)
CL(16:0/16:1(9Z)/16:0/16:1(9Z)) => 1-MLCL(0:0/16:0/16:0/16:0)
CL(16:0/16:1(9Z)/16:1(11Z)/16:1(11Z)) => 1-MLCL(0:0/16:0/16:0/16:0)
CL(16:0/16:1(9Z)/16:1(11Z)/16:1(9Z)) => 1-MLCL(0:0/16:0/16:0/16:0)
CL(16:0/16:1(9Z)/16:1(11Z)/18:0) => 1-MLCL(0:0/16:0/16:0/16:0)
CL(16:0/16:1(9Z)/16:1(11Z)/18:1(11Z)) => 1-MLCL(0:0/16:0/16:0/16:0)
CL(16:0/16:1(9Z)/16:1(11Z)/18:1(9Z)) => 1-MLCL(0:0/16:0/16:0/16:0)
CL(16:0/16:1(9Z)/16:1(11Z)/20:0) => 1-MLCL(0:0/16:0/16:0/16:0)
CL(16:0/16:1(9Z)/16:1(11Z)/20:1(11Z)) => 1-MLCL(0:0/16:0/16:0/16:0)
CL(16:0/16:1(9Z)/16:1(11Z)/20:1(13Z)) => 1-MLCL(0:0/16:0/16:0/16:0)
CL(16:0/16:1(9Z)/16:1(11Z)/22:0) => 1-MLCL(0:0/16:0/16:0/16:0)
CL(16:0/16:1(9Z)/16:1(11Z)/22:1(11Z)) => 1-MLCL(0:0/16:0/16:0/16:0)
CL(16:0/16:1(9Z)/16:1(11Z)/22:1(9Z)) => 1-MLCL(0:0/16:0/16:0/16:0)
CL(16:0/16:1(9Z)/16:1(11Z)/24:0) => 1-MLCL(0:0/16:0/16:0/16:0)
CL(16:0/16:1(9Z)/16:1(11Z)/24:1(11Z)) => 1-MLCL(0:0/16:0/16:0/16:0)
CL(16:0/16:1(9Z)/16:1(11Z)/24:1(9Z)) => 1-MLCL(0:0/16:0/16:0/16:0)
CL(16:0/16:1(9Z)/16:1(9Z)/16:1(11Z)) => 1-MLCL(0:0/16:0/16:0/16:0)
CL(16:0/16:1(9Z)/16:1(9Z)/16:1(9Z)) => 1-MLCL(0:0/16:0/16:0/16:0)
CL(16:0/16:1(9Z)/16:1(9Z)/18:0) => 1-MLCL(0:0/16:0/16:0/16:0)
CL(16:0/16:1(9Z)/16:1(9Z)/18:1(11Z)) => 1-MLCL(0:0/16:0/16:0/16:0)
CL(16:0/16:1(9Z)/16:1(9Z)/18:1(9Z)) => 1-MLCL(0:0/16:0/16:0/16:0)
CL(16:0/16:1(9Z)/16:1(9Z)/20:0) => 1-MLCL(0:0/16:0/16:0/16:0)
CL(16:0/16:1(9Z)/16:1(9Z)/20:1(11Z)) => 1-MLCL(0:0/16:0/16:0/16:0)
CL(16:0/16:1(9Z)/16:1(9Z)/20:1(13Z)) => 1-MLCL(0:0/16:0/16:0/16:0)
CL(16:0/16:1(9Z)/16:1(9Z)/22:0) => 1-MLCL(0:0/16:0/16:0/16:0)
CL(16:0/16:1(9Z)/16:1(9Z)/22:1(11Z)) => 1-MLCL(0:0/16:0/16:0/16:0)
CL(16:0/16:1(9Z)/16:1(9Z)/22:1(9Z)) => 1-MLCL(0:0/16:0/16:0/16:0)
CL(16:0/16:1(9Z)/16:1(9Z)/24:0) => 1-MLCL(0:0/16:0/16:0/16:0)
CL(16:0/16:1(9Z)/16:1(9Z)/24:1(11Z)) => 1-MLCL(0:0/16:0/16:0/16:0)
CL(16:0/16:1(9Z)/16:1(9Z)/24:1(9Z)) => 1-MLCL(0:0/16:0/16:0/16:0)
CL(16:0/16:1(9Z)/18:0/18:0) => 1-MLCL(0:0/16:0/16:0/16:0)
CL(16:0/16:1(9Z)/18:0/18:1(11Z)) => 1-MLCL(0:0/16:0/16:0/16:0)
CL(16:0/16:1(9Z)/18:0/18:1(9Z)) => 1-MLCL(0:0/16:0/16:0/16:0)
CL(16:0/16:1(9Z)/18:0/20:0) => 1-MLCL(0:0/16:0/16:0/16:0)
CL(16:0/16:1(9Z)/18:0/20:1(11Z)) => 1-MLCL(0:0/16:0/16:0/16:0)
CL(16:0/16:1(9Z)/18:0/20:1(13Z)) => 1-MLCL(0:0/16:0/16:0/16:0)
CL(16:0/16:1(9Z)/18:0/22:0) => 1-MLCL(0:0/16:0/16:0/16:0)
CL(16:0/16:1(9Z)/18:0/22:1(11Z)) => 1-MLCL(0:0/16:0/16:0/16:0)
CL(16:0/16:1(9Z)/18:0/22:1(9Z)) => 1-MLCL(0:0/16:0/16:0/16:0)
CL(16:0/16:1(9Z)/18:1(11Z)/18:1(11Z)) => 1-MLCL(0:0/16:0/16:0/16:0)
CL(16:0/16:1(9Z)/18:1(11Z)/18:1(9Z)) => 1-MLCL(0:0/16:0/16:0/16:0)
CL(16:0/16:1(9Z)/18:1(11Z)/20:0) => 1-MLCL(0:0/16:0/16:0/16:0)
CL(16:0/16:1(9Z)/18:1(11Z)/20:1(11Z)) => 1-MLCL(0:0/16:0/16:0/16:0)
CL(16:0/16:1(9Z)/18:1(11Z)/20:1(13Z)) => 1-MLCL(0:0/16:0/16:0/16:0)
CL(16:0/16:1(9Z)/18:1(11Z)/22:0) => 1-MLCL(0:0/16:0/16:0/16:0)
CL(16:0/16:1(9Z)/18:1(11Z)/22:1(11Z)) => 1-MLCL(0:0/16:0/16:0/16:0)
CL(16:0/16:1(9Z)/18:1(11Z)/22:1(9Z)) => 1-MLCL(0:0/16:0/16:0/16:0)
CL(16:0/16:1(9Z)/18:1(9Z)/18:1(11Z)) => 1-MLCL(0:0/16:0/16:0/16:0)
CL(16:0/16:1(9Z)/18:1(9Z)/18:1(9Z)) => 1-MLCL(0:0/16:0/16:0/16:0)
CL(16:0/16:1(9Z)/18:1(9Z)/20:0) => 1-MLCL(0:0/16:0/16:0/16:0)
CL(16:0/16:1(9Z)/18:1(9Z)/20:1(11Z)) => 1-MLCL(0:0/16:0/16:0/16:0)
CL(16:0/16:1(9Z)/18:1(9Z)/20:1(13Z)) => 1-MLCL(0:0/16:0/16:0/16:0)
CL(16:0/16:1(9Z)/18:1(9Z)/22:0) => 1-MLCL(0:0/16:0/16:0/16:0)
CL(16:0/16:1(9Z)/18:1(9Z)/22:1(11Z)) => 1-MLCL(0:0/16:0/16:0/16:0)
CL(16:0/16:1(9Z)/18:1(9Z)/22:1(9Z)) => 1-MLCL(0:0/16:0/16:0/16:0)
CL(16:0/16:1(9Z)/20:0/20:0) => 1-MLCL(0:0/16:0/16:0/16:0)
CL(16:0/16:1(9Z)/20:0/20:1(11Z)) => 1-MLCL(0:0/16:0/16:0/16:0)
CL(16:0/16:1(9Z)/20:0/20:1(13Z)) => 1-MLCL(0:0/16:0/16:0/16:0)
CL(16:0/16:1(9Z)/20:1(11Z)/20:1(11Z)) => 1-MLCL(0:0/16:0/16:0/16:0)
CL(16:0/16:1(9Z)/20:1(11Z)/20:1(13Z)) => 1-MLCL(0:0/16:0/16:0/16:0)
CL(16:0/16:1(9Z)/20:1(13Z)/20:1(11Z)) => 1-MLCL(0:0/16:0/16:0/16:0)
CL(16:0/16:1(9Z)/20:1(13Z)/20:1(13Z)) => 1-MLCL(0:0/16:0/16:0/16:0)
CL(16:0/18:0/16:0/18:0) => 1-MLCL(0:0/16:0/16:0/16:0)
CL(16:0/18:0/18:0/18:0) => 1-MLCL(0:0/18:0/18:0/18:0)
CL(16:0/18:0/18:0/18:1(11Z)) => 1-MLCL(0:0/16:0/18:0/18:0)
CL(16:0/18:0/18:0/18:1(9Z)) => 1-MLCL(0:0/16:0/18:0/18:0)
CL(16:0/18:0/18:0/20:0) => 1-MLCL(0:0/18:0/18:0/20:0)
CL(16:0/18:0/18:0/20:1(11Z)) => 1-MLCL(0:0/16:0/18:0/18:0)
CL(16:0/18:0/18:0/20:1(13Z)) => 1-MLCL(0:0/16:0/18:0/18:0)
CL(16:0/18:0/18:1(11Z)/18:1(11Z)) => 1-MLCL(0:0/16:0/16:0/16:0)
CL(16:0/18:0/18:1(11Z)/18:1(9Z)) => 1-MLCL(0:0/16:0/16:0/16:0)
CL(16:0/18:0/18:1(11Z)/20:0) => 1-MLCL(0:0/16:0/16:0/16:0)
CL(16:0/18:0/18:1(11Z)/20:1(11Z)) => 1-MLCL(0:0/16:0/16:0/16:0)
CL(16:0/18:0/18:1(11Z)/20:1(13Z)) => 1-MLCL(0:0/16:0/16:0/16:0)
CL(16:0/18:0/18:1(9Z)/18:1(11Z)) => 1-MLCL(0:0/16:0/16:0/16:0)
CL(16:0/18:0/18:1(9Z)/18:1(9Z)) => 1-MLCL(0:0/16:0/16:0/16:0)
CL(16:0/18:0/18:1(9Z)/20:0) => 1-MLCL(0:0/16:0/16:0/16:0)
CL(16:0/18:0/18:1(9Z)/20:1(11Z)) => 1-MLCL(0:0/16:0/16:0/16:0)
CL(16:0/18:0/18:1(9Z)/20:1(13Z)) => 1-MLCL(0:0/16:0/16:0/16:0)
CL(16:0/18:1(11Z)/16:0/18:1(11Z)) => 1-MLCL(0:0/16:0/16:0/16:0)
CL(16:0/18:1(11Z)/16:0/18:1(9Z)) => 1-MLCL(0:0/16:0/16:0/16:0)
CL(16:0/18:1(11Z)/18:1(11Z)/18:1(11Z)) => 1-MLCL(0:0/16:0/16:0/16:0)
CL(16:0/18:1(11Z)/18:1(11Z)/18:1(9Z)) => 1-MLCL(0:0/16:0/16:0/16:0)
CL(16:0/18:1(11Z)/18:1(11Z)/20:0) => 1-MLCL(0:0/16:0/16:0/16:0)
CL(16:0/18:1(11Z)/18:1(11Z)/20:1(11Z)) => 1-MLCL(0:0/16:0/16:0/16:0)
CL(16:0/18:1(11Z)/18:1(11Z)/20:1(13Z)) => 1-MLCL(0:0/16:0/16:0/16:0)
CL(16:0/18:1(11Z)/18:1(9Z)/18:1(11Z)) => 1-MLCL(0:0/16:0/16:0/16:0)
CL(16:0/18:1(11Z)/18:1(9Z)/18:1(9Z)) => 1-MLCL(0:0/16:0/16:0/16:0)
CL(16:0/18:1(11Z)/18:1(9Z)/20:0) => 1-MLCL(0:0/16:0/16:0/16:0)
CL(16:0/18:1(11Z)/18:1(9Z)/20:1(11Z)) => 1-MLCL(0:0/16:0/16:0/16:0)
CL(16:0/18:1(11Z)/18:1(9Z)/20:1(13Z)) => 1-MLCL(0:0/16:0/16:0/16:0)
CL(16:0/18:1(9Z)/16:0/18:1(11Z)) => 1-MLCL(0:0/16:0/16:0/16:0)
CL(16:0/18:1(9Z)/16:0/18:1(9Z)) => 1-MLCL(0:0/16:0/16:0/16:0)
CL(16:0/18:1(9Z)/18:1(11Z)/18:1(11Z)) => 1-MLCL(0:0/16:0/16:0/16:0)
CL(16:0/18:1(9Z)/18:1(11Z)/18:1(9Z)) => 1-MLCL(0:0/16:0/16:0/16:0)
CL(16:0/18:1(9Z)/18:1(11Z)/20:0) => 1-MLCL(0:0/16:0/16:0/16:0)
CL(16:0/18:1(9Z)/18:1(11Z)/20:1(11Z)) => 1-MLCL(0:0/16:0/16:0/16:0)
CL(16:0/18:1(9Z)/18:1(11Z)/20:1(13Z)) => 1-MLCL(0:0/16:0/16:0/16:0)
CL(16:0/18:1(9Z)/18:1(9Z)/18:1(11Z)) => 1-MLCL(0:0/16:0/16:0/16:0)
CL(16:0/18:1(9Z)/18:1(9Z)/18:1(9Z)) => 1-MLCL(0:0/16:0/16:0/16:0)
CL(16:0/18:1(9Z)/18:1(9Z)/20:0) => 1-MLCL(0:0/16:0/16:0/16:0)
CL(16:0/18:1(9Z)/18:1(9Z)/20:1(11Z)) => 1-MLCL(0:0/16:0/16:0/16:0)
CL(16:0/18:1(9Z)/18:1(9Z)/20:1(13Z)) => 1-MLCL(0:0/16:0/16:0/16:0)
CL(16:0/20:0/16:0/20:0) => 1-MLCL(0:0/16:0/16:0/16:0)
CL(16:0/20:1(11Z)/16:0/20:1(11Z)) => 1-MLCL(0:0/16:0/16:0/16:0)
CL(16:0/20:1(11Z)/16:0/20:1(13Z)) => 1-MLCL(0:0/16:0/16:0/16:0)
CL(16:0/20:1(13Z)/16:0/20:1(11Z)) => 1-MLCL(0:0/16:0/16:0/16:0)
CL(16:0/20:1(13Z)/16:0/20:1(13Z)) => 1-MLCL(0:0/16:0/16:0/16:0)
CL(16:1(11Z)/16:1(11Z)/16:1(11Z)/16:1(11Z)) => 1-MLCL(0:0/16:0/16:0/16:0)
CL(16:1(11Z)/16:1(11Z)/16:1(11Z)/16:1(9Z)) => 1-MLCL(0:0/16:0/16:0/16:0)
CL(16:1(11Z)/16:1(11Z)/16:1(11Z)/18:0) => 1-MLCL(0:0/16:0/16:0/16:0)
CL(16:1(11Z)/16:1(11Z)/16:1(11Z)/18:1(11Z)) => 1-MLCL(0:0/16:0/16:0/16:0)
CL(16:1(11Z)/16:1(11Z)/16:1(11Z)/18:1(9Z)) => 1-MLCL(0:0/16:0/16:0/16:0)
CL(16:1(11Z)/16:1(11Z)/16:1(11Z)/20:0) => 1-MLCL(0:0/16:0/16:0/16:0)
CL(16:1(11Z)/16:1(11Z)/16:1(11Z)/20:1(11Z)) => 1-MLCL(0:0/16:0/16:0/16:0)
CL(16:1(11Z)/16:1(11Z)/16:1(11Z)/20:1(13Z)) => 1-MLCL(0:0/16:0/16:0/16:0)
CL(16:1(11Z)/16:1(11Z)/16:1(11Z)/22:0) => 1-MLCL(0:0/16:0/16:0/16:0)
CL(16:1(11Z)/16:1(11Z)/16:1(11Z)/22:1(11Z)) => 1-MLCL(0:0/16:0/16:0/16:0)
CL(16:1(11Z)/16:1(11Z)/16:1(11Z)/22:1(9Z)) => 1-MLCL(0:0/16:0/16:0/16:0)
CL(16:1(11Z)/16:1(11Z)/16:1(11Z)/24:0) => 1-MLCL(0:0/16:0/16:0/16:0)
CL(16:1(11Z)/16:1(11Z)/16:1(11Z)/24:1(11Z)) => 1-MLCL(0:0/16:0/16:0/16:0)
CL(16:1(11Z)/16:1(11Z)/16:1(11Z)/24:1(9Z)) => 1-MLCL(0:0/16:0/16:0/16:0)
CL(16:1(11Z)/16:1(11Z)/16:1(9Z)/16:1(11Z)) => 1-MLCL(0:0/16:0/16:0/16:0)
CL(16:1(11Z)/16:1(11Z)/16:1(9Z)/16:1(9Z)) => 1-MLCL(0:0/16:0/16:0/16:0)
CL(16:1(11Z)/16:1(11Z)/16:1(9Z)/18:0) => 1-MLCL(0:0/16:0/16:0/16:0)
CL(16:1(11Z)/16:1(11Z)/16:1(9Z)/18:1(11Z)) => 1-MLCL(0:0/16:0/16:0/16:0)
CL(16:1(11Z)/16:1(11Z)/16:1(9Z)/18:1(9Z)) => 1-MLCL(0:0/16:0/16:0/16:0)
CL(16:1(11Z)/16:1(11Z)/16:1(9Z)/20:0) => 1-MLCL(0:0/16:0/16:0/16:0)
CL(16:1(11Z)/16:1(11Z)/16:1(9Z)/20:1(11Z)) => 1-MLCL(0:0/16:0/16:0/16:0)
CL(16:1(11Z)/16:1(11Z)/16:1(9Z)/20:1(13Z)) => 1-MLCL(0:0/16:0/16:0/16:0)
CL(16:1(11Z)/16:1(11Z)/16:1(9Z)/22:0) => 1-MLCL(0:0/16:0/16:0/16:0)
CL(16:1(11Z)/16:1(11Z)/16:1(9Z)/22:1(11Z)) => 1-MLCL(0:0/16:0/16:0/16:0)
CL(16:1(11Z)/16:1(11Z)/16:1(9Z)/22:1(9Z)) => 1-MLCL(0:0/16:0/16:0/16:0)
CL(16:1(11Z)/16:1(11Z)/16:1(9Z)/24:0) => 1-MLCL(0:0/16:0/16:0/16:0)
CL(16:1(11Z)/16:1(11Z)/16:1(9Z)/24:1(11Z)) => 1-MLCL(0:0/16:0/16:0/16:0)
CL(16:1(11Z)/16:1(11Z)/16:1(9Z)/24:1(9Z)) => 1-MLCL(0:0/16:0/16:0/16:0)
CL(16:1(11Z)/16:1(11Z)/18:0/18:1(11Z)) => 1-MLCL(0:0/16:0/16:0/16:0)
CL(16:1(11Z)/16:1(11Z)/18:0/18:1(9Z)) => 1-MLCL(0:0/16:0/16:0/16:0)
CL(16:1(11Z)/16:1(11Z)/18:0/20:0) => 1-MLCL(0:0/16:0/16:0/16:0)
CL(16:1(11Z)/16:1(11Z)/18:0/20:1(11Z)) => 1-MLCL(0:0/16:0/16:0/16:0)
CL(16:1(11Z)/16:1(11Z)/18:0/20:1(13Z)) => 1-MLCL(0:0/16:0/16:0/16:0)
CL(16:1(11Z)/16:1(11Z)/18:0/22:0) => 1-MLCL(0:0/16:0/16:0/16:0)
CL(16:1(11Z)/16:1(11Z)/18:0/22:1(11Z)) => 1-MLCL(0:0/16:0/16:0/16:0)
CL(16:1(11Z)/16:1(11Z)/18:0/22:1(9Z)) => 1-MLCL(0:0/16:0/16:0/16:0)
CL(16:1(11Z)/16:1(11Z)/18:1(11Z)/20:0) => 1-MLCL(0:0/16:0/16:0/16:0)
CL(16:1(11Z)/16:1(11Z)/18:1(11Z)/20:1(11Z)) => 1-MLCL(0:0/16:0/16:0/16:0)
CL(16:1(11Z)/16:1(11Z)/18:1(11Z)/20:1(13Z)) => 1-MLCL(0:0/16:0/16:0/16:0)
CL(16:1(11Z)/16:1(11Z)/18:1(11Z)/22:0) => 1-MLCL(0:0/16:0/16:0/16:0)
CL(16:1(11Z)/16:1(11Z)/18:1(11Z)/22:1(11Z)) => 1-MLCL(0:0/16:0/16:0/16:0)
CL(16:1(11Z)/16:1(11Z)/18:1(11Z)/22:1(9Z)) => 1-MLCL(0:0/16:0/16:0/16:0)
CL(16:1(11Z)/16:1(11Z)/18:1(9Z)/20:0) => 1-MLCL(0:0/16:0/16:0/16:0)
CL(16:1(11Z)/16:1(11Z)/18:1(9Z)/20:1(11Z)) => 1-MLCL(0:0/16:0/16:0/16:0)
CL(16:1(11Z)/16:1(11Z)/18:1(9Z)/20:1(13Z)) => 1-MLCL(0:0/16:0/16:0/16:0)
CL(16:1(11Z)/16:1(11Z)/18:1(9Z)/22:0) => 1-MLCL(0:0/16:0/16:0/16:0)
CL(16:1(11Z)/16:1(11Z)/18:1(9Z)/22:1(11Z)) => 1-MLCL(0:0/16:0/16:0/16:0)
CL(16:1(11Z)/16:1(11Z)/18:1(9Z)/22:1(9Z)) => 1-MLCL(0:0/16:0/16:0/16:0)